Organism: Homo sapiens

Receptors in cell-cell communication lists:
GNA11 (Guanine nucleotide-binding protein subunit alpha-11): listed by Cellinker (via LIANA)
GNAI2 (Guanine nucleotide-binding protein G(i) subunit alpha-2): listed by Cellinker (via LIANA); most lists have ligand and receptor the other way round

Ligand: EDNRB
Protein name: Endothelin receptor type B